Canto-Encalada2022-FBA of simultaneous degradation of ammonia and pollutants (BioModels BIOMD0000001061): Fructose and mannose metabolism
Organism: Nitrosomonas europaea
4 reactions and 3 genes.
The model assigns no subsystems; reactions are grouped by the KEGG pathway of their KEGG reaction, so a group may be only a fragment of its pathway.

reaction | equation | compartment | EC | gene rule | PMID
MAN1PT2: Mannose-1-phosphate guanylyltransferase (GDP) | GDP + H+ + D-Mannose 1-phosphate -> GDP-D-mannose + Phosphate | cytosol | 2.7.7.22 | ALW85_RS11755 | -
MAN6PI: Mannose-6-phosphate isomerase | D-Mannose 6-phosphate <-> D-Fructose 6-phosphate | cytosol | 5.3.1.8 | ALW85_RS11755 | -
FBA2: D Fructose 1 phosphate D glyceraldehyde 3 phosphate lyase | D-Fructose 1-phosphate <-> Dihydroxyacetone phosphate + D-Glyceraldehyde | cytosol | 4.1.2.13 | ALW85_RS01710 | -
TPI: Triose-phosphate isomerase | Dihydroxyacetone phosphate <-> Glyceraldehyde 3-phosphate | cytosol | 5.3.1.1 | ALW85_RS09265 | -

Genes: ALW85_RS11755, ALW85_RS09265, ALW85_RS01710